Text mining of the figure suggests these Homo sapiens genes: CDC34, SLC18A3, MAP4K5, EIF2A, VDAC3, SLC1A2, CHAT, DNPH1, KCNK2, PLP1, OTOF, NRGN, VDAC1, SLC29A1, GJA1, SQSTM1, PCSK1N, FLOT2, PENK, FYN, TRAF6, PAG1, PCSK1, NCSTN, PDYN, BECN1, THY1, PCSK2, RHOQ, OSBP2, BCLAF1
Text mining of the figure suggests these Mus musculus genes: Cdc34, Slc18a3, Map4k5, Eif2a, Vdac3, Slc1a2, Chat, Dnph1, Kcnk2, Plp1, Otof, Nrgn, ras, Vdac1, Slc29a1, Gja1, Sqstm1, Pcsk1n, Flot2, Penk, Fyn, Traf6, Pag1, Pcsk1, Ncstn, Pdyn, Becn1, Thy1, Pcsk2, Rhoq, Osbp2, Bclaf1

Caption: Differential expression of proteins in the nucleus accumbens generates specific network interactomes in ENT1−/− mice. (A) Top protein network interactome generated from focus and reference proteins identified in the NAc of ENT1−/− relative to WT mice. (B) Top protein network interactome generated from focus and reference proteins identified in the NAc of ENT1−/− relative to ENT1+/+ mice. Red and green intensities indicate upregulated and downregulated protein expression, respectively. Gray indicates protein was detected but did not meet focus protein threshold criteria. Light green indicates proteins that were underwent validation analysis in this brain region. White proteins are imputed by Ingenuity Pathway Analysis to interact with proteins in network. Solid line and dashed line indicates a direct or indirect interaction, respectively. dHip, dorsal hippocampus; NAc, nucleus accumbens.
Paper: Label-Free Neuroproteomics of the Hippocampal-Accumbal Circuit Reveals Deficits in Neurotransmitter and Neuropeptide Signaling in Mice Lacking Ethanol-Sensitive Adenosine Transporter. Alfredo Oliveros, et al. J Proteome Res. 2017 Apr 7;16(4):1445-1459. PMC5384880, F5
Pathway figure: Differential expression of proteins in the nucleus accumbens generates specific network interactomes in ENT1−/− mice
